Organism: Mus musculus
Source: TRRUST v2
Content: regulatory links found by sentence-based text mining and checked by hand

Targets, direction not stated (1):
- Myl2 (myosin, light polypeptide 2, regulatory, cardiac, slow): PMID 8589760

Transcription factor: Myef2 (myelin basic protein expression factor 2, repressor)
